Transcriptome Sequencing of Gracilariopsis lemaneiformis to Analyze the Genes Related to Optically Active Phycoerythrin Synthesis
Transcriptome Sequencing of Gracilariopsis lemaneiformis to Analyze the Genes Related to Optically Active Phycoerythrin Synthesis. Xiaoyun Huang, et al. PLoS One. 2017;12(1):e0170855. PMC5279760, F7

CpeA, and CpeB represent theα and β subunit of apo-phycoerythrin, respectively. Lhc represents the light-harvesting chlorophyll protein complex, the green color represents the down-regulated DEGs, red color represents the up-regulated DEGs.
